L-amino-acid oxidase (UniProt P0C2D4, HMDBP13689); also called K-LAO, LAAO

Organism: Naja kaouthia
EC: 1.4.3.2
Specific function: Catalyzes an oxidative deamination of predominantly hydrophobic and aromatic L-amino acids, thus producing hydrogen peroxide that may contribute to the diverse toxic effects of this enzyme (PubMed:1612186). Is very active against L-Phe and L-Tyr, moderately active against L-Trp, L-Met, L-Leu, L-norleucine (L-2-aminohexanoate), L-Arg and L-norvaline (L-2-aminopentanoate), and slightly active against L-His, L-cystine, and L-Ile (PubMed:1612186). L-Gln, L-Lys, L-Asn, L-ornithine, L-Ala and L-Val are oxidized very slowly (PubMed:1612186). Exhibits diverse biological activities, such as hemorrhage, hemolysis, edema, apoptosis of vascular endothelial cells or tumor cell lines, antibacterial and antiparasitic activities (By similarity). This protein inhibits both agonist- and shear stress-induced platelet aggregation (SIPA) (PubMed:11600144). Effects of snake L-amino oxidases on platelets are controversial, since they either induce aggregation or inhibit agonist-induced aggregation. These different effects are probably due to different experimental conditions.

Reactions:
An L-amino acid + Water + Oxygen = a 2-oxo acid + Ammonia + Hydrogen peroxide (experimental data)
reaction R00357 (experimental data)
reaction R00648 (experimental data)
reaction R00677 (experimental data)
reaction R00689 (experimental data)
reaction R00729 (experimental data)
reaction R02197 (experimental data)

Gene Ontology:
Biological process: apoptotic process; defense response to bacterium; hemolysis in other organism
Cellular component: extracellular region
Molecular function: toxin activity; L-phenylalaine oxidase activity

References:
PMID 11600144, PMID 1612186